Epoprostenol sodium (JAN/USAN)
KEGG drug D01337
Also called: Flolan (TN); Veletri (TN)

## Properties
- Formula: C20H31O5. Na
- Exact mass: 374.2069
- Mol weight: 374.45

## Efficacy
- Antihypertensive, Platelet aggregation inhibitor, Prostaglandin I2 receptor agonist

## Diseases
- Pulmonary arterial hypertension

## Targets
- PTGIR

## Pathways of the targets
- Neuroactive ligand-receptor interaction (hsa04080)
- Vascular smooth muscle contraction (hsa04270)
- Platelet activation (hsa04611)

## Class
- Blood modifier agent
- DG01950  Antithrombotic agent
- DG01712  Antiplatelet agent
- Hormonal agent
- DG01961  Prostaglandin derivative
- DG01810  Prostacycline derivative

## Classification
- Anatomical Therapeutic Chemical (ATC) classification > B BLOOD AND BLOOD FORMING ORGANS > B01 ANTITHROMBOTIC AGENTS > B01A ANTITHROMBOTIC AGENTS > B01AC Platelet aggregation inhibitors excl. heparin > B01AC09 Epoprostenol
- USP drug classification > Respiratory Tract/Pulmonary Agents > Pulmonary Antihypertensives > Prostacyclin Vasodilators > Epoprostenol
- Therapeutic category of drugs in Japan > 2  Agents affecting individual organs > 21  Cardiovascular agents > 219  Miscellaneous > 2190  Miscellaneous
- Drug groups > Blood modifier agent > DG01950  Antithrombotic agent > DG01712  Antiplatelet agent > DG00157  Epoprostenol
- Drug groups > Hormonal agent > DG01961  Prostaglandin derivative > DG01810  Prostacycline derivative > DG00157  Epoprostenol
- Target-based classification of drugs > G Protein-coupled receptors > Rhodopsin family > Prostacyclin > PTGIR

## Comment
- Prostacycline derivative
- Therapeutic category: 2190
- ATC code: B01AC09
- Chemical structure group: DG00157
- Product (DG00157): D01337<JP/US>

## Cross-references
- CAS: 61849-14-7
- PubChem: 7848400
- LigandBox: D01337
- NIKKAJI: J18.157I
